Regulator: TPR
Type: protein
Organism: Homo sapiens
Identifier: P12270
Protein name: Nucleoprotein TPR

Targets:
1. TPR up-regulates MAD1L1 by binding. PMID 18981471
2. TPR up-regulates MAD2L1 by binding. PMID 18981471
3. TPR is a component of NPC (complex). PMID 27016207